Organism: Homo sapiens
Source: HGNC, mainclass

Members (18):
1. ANOS1, EPPIN, PI3, SLPI, WFDC1, WFDC10A, WFDC10B, WFDC11, WFDC12, WFDC13, WFDC2, WFDC3, WFDC5, WFDC6, WFDC8, WFDC9, WFIKKN1, WFIKKN2

Category: WAP four-disulfide core domain containing